Relations of Homo sapiens BTNL3 in Comparative Toxicogenomics Database, through Pathway Commons

BTNL3 is affected by Arsenic [PMID 36861143]; Resveratrol [PMID 23557933]; aflatoxin B1 [PMID 27153756]; benzo[a]pyrene [PMID 27901495]; malathion [PMID 37047231]; permethrin [PMID 37047231].